4-hydroxyphenylpyruvate decarboxylase
EC 4.1.1.80
Class: Lyases > Carbon-carbon lyases > Carboxy-lyases
Systematic name: 4-hydroxyphenylpyruvate carboxy-lyase (4-hydroxyphenylacetaldehyde-forming)
Also called: 4-hydroxyphenylpyruvate carboxy-lyase

## Reaction
* 4-hydroxyphenylpyruvate = 4-hydroxyphenylacetaldehyde + CO2

## Reactions in KEGG
* 3-(4-Hydroxyphenyl)pyruvate <=> 4-Hydroxyphenylacetaldehyde + CO2 (R03341)

## Substrates
* 4-hydroxyphenylpyruvate

## Products
* 4-hydroxyphenylacetaldehyde; CO2

## Pathways
* Tyrosine metabolism (map00350)
* Isoquinoline alkaloid biosynthesis (map00950)
* Biosynthesis of secondary metabolites (map01110)

## Comment
* Reacts with dopamine to give the benzylisoquinoline alkaloid skeleton.

## History
* EC 4.1.1.80 created 2002

## References
* Rueffer M and Zenk MH. Distant precursors of benzylisoquinoline alkaloids and their enzymatic formation. Z Naturforsch C: Biosci 42:319-332 (1987)
